Rplp1: innate immunity interactions
Curated in InnateDB. Organism: Mus musculus.

- Rplp1 interacts with Tal1 (physical association; Rplp1 dna). chromatin immunoprecipitation assay, hematopoietic progenitor cell, hematopoietic cell line, PMID 19346495